30-oxoobtusifoliol (cpd33407) in ModelSEED biochemistry

formula C30H48O2, charge 0, mass 440.708; SMILES C=C(CC[C@@H](C)[C@H]1CC[C@@]2(C=O)C3=C(CC[C@]12C)[C@@]1(C)CC[C@H](O)[C@@H](C)[C@@H]1CC3)C(C)C; InChIKey JWTDVNSFHBUKTK-OKTBDYBISA-N

MetaCyc CPD-21439

Formed in:
- O2 + Reduced flavin + 30-hydroxyobtusifoliol <=> 2 H2O + H+ + Flavin + 30-oxoobtusifoliol (rxn48011)
Consumed in:
- O2 + Reduced flavin + 30-oxoobtusifoliol <=> H2O + Formate + 2 H+ + delta8,14 -Sterol + Flavin (rxn43249)